Mimosine
Rattus norvegicus, Comparative Toxicogenomics Database, MeSH D008898

Mimosine results in increased activity of protein:
- Arnt, Atf1, Creb1, Hif1a (PMID 10559391)

Mimosine results in increased expression of mRNA:
- Ece1, Edn1, Slc2a1 (PMID 25469848)

Mimosine results in increased expression of protein:
- Ece1, Edn1, Hif1a (PMID 25469848)

Mimosine results in decreased expression of mRNA:
- Lhcgr (PMID 19293332)

Mimosine results in increased phosphorylation of protein:
- Stat3 (PMID 25469848)

Mimosine results in decreased activity of protein:
- Tnf (PMID 15550384)

Effects on cell and tissue processes:
- Mimosine inhibits the reaction [Oxidopamine results in increased apoptotic DNA fragmentation], in PC12 Cells (PMID 9694399)
- Mimosine inhibits the reaction [Glutathione deficiency results in increased apoptotic process], in Embryonic Structures, Cerebral Cortex, Neurons, Cells, Cultured (PMID 10559391)
- Mimosine inhibits the reaction [Oxidopamine results in increased apoptotic process], in PC12 Cells (PMID 9694399)
- Mimosine results in decreased cell cycle, in Granulosa Cells, Cells, Cultured (PMID 19293332)
